OPTN (Homo sapiens): relations recorded in Comparative Toxicogenomics Database
Pathway Commons computed the links between genes from records about chemicals. Many just mean that two genes share a chemical or a treatment in the cited papers.

OPTN changes the state of VEGFA [PMID 25096716].
OPTN has its expression controlled by NAT10 [PMID 35877022]; PIK3CA [PMID 20453058]; PPARG [PMID 16197558].
OPTN has its state changed by ABCC1 [PMID 12018890, 23052202, 26598702]; AQP9 [PMID 15336539, 16968895, 19100828, 23563754, 25953102, 26598702]; CSF3 [PMID 22940758, 26598702]; SLC2A1 [PMID 17064664, 26598702].
OPTN is affected by 17beta-estradiol [PMID 23019147]; 2,3,7,8-tetrachlorodibenzodioxine [PMID 20106945, 21632981, 26238291, 33387578]; 3'-amino-3'-deoxy-N(6),N(6)-dimethyladenosine [PMID 25096716]; 5-aza-2'-deoxycytidine [PMID 23300844]; 5-fluorouracil [PMID 16101138, 17039268]; Arsenic [PMID 25304211]; Arsenic Trioxide [PMID 26598702]; Copper [PMID 20971185]; Enterolactone [PMID 19167446]; FR900359 [PMID 37730182]; N(alpha)-methyl-L-tryptophan [PMID 31054353]; Selenium [PMID 19244175]; aflatoxin B1 [PMID 27153756]; all-trans-retinoic acid [PMID 23830798, 33167477]; benzo[a]pyrene [PMID 22316170, 27901495, 30157460]; caffeine [PMID 35688186]; calcitriol [PMID 21592394]; capsaicin [PMID 36044967]; ciglitazone [PMID 16197558]; cisplatin [PMID 21858171, 23300844]; cobalt dichloride [PMID 19320972, 19376846]; copper(II) sulfate [PMID 19549813]; coumestrol [PMID 19167446]; cyclosporin A [PMID 20106945, 25562108]; dicrotophos [PMID 28302478].
OPTN is affected by entinostat [PMID 27188386]; ethyl methanesulfonate [PMID 23649840]; fluvastatin [PMID 16996129]; formaldehyde [PMID 23649840]; ivermectin [PMID 32959892]; leflunomide [PMID 24136188, 28988120]; methyl methanesulfonate [PMID 23649840]; methylarsonous acid [PMID 23487506]; methylparaben [PMID 31745603]; nickel dichloride [PMID 17312168]; nocodazole [PMID 25096716]; paracetamol [PMID 21420995]; piroxicam [PMID 21858171]; quercetin [PMID 35688186]; sodium arsenite [PMID 20371982, 29361514, 34032870]; sunitinib [PMID 31533062]; tamoxifen [PMID 14699072]; temozolomide [PMID 31758290]; testosterone [PMID 21592394]; triclosan [PMID 30510588]; urethane [PMID 28818685]; valproic acid [PMID 23179753, 24935251, 25979313, 27188386, 28001369, 37505509]; zoledronic acid [PMID 16996129].